MNXR117860: reaction in the MetaNetX namespace

Reaction: a reduced flavin + O2 + N-hydroxy-L-dihomomethionine = an oxidized flavin + N,N-dihydroxy-L-dihomomethionine + H2O
Not balanced or not checked.
Compounds:
- a reduced flavin (MNXM728238; chebi:62787), C12H11N4O2*, charge 0, SMILES [*]N1C2=CC(C)=C(C)C=C2NC2=C1NC(=O)NC2=O
- O2 (MNXM735438; chebi:15379), O2, charge 0, SMILES O=O
- N-hydroxy-L-dihomomethionine (MNXM736763; chebi:134664), C7H14NO3S, charge -1, SMILES CSCCCC[C@H](NO)C(=O)[O-]
- an oxidized flavin (MNXM729100; chebi:60531), C12H8N4O2*, charge -1, SMILES [*]N1C2=CC(C)=C(C)C=C2N=C2C(=O)[N-]C(=O)N=C21
- N,N-dihydroxy-L-dihomomethionine (MNXM736676; chebi:134665), C7H14NO4S, charge -1, SMILES CSCCCC[C@@H](C(=O)[O-])N(O)O
- H2O (WATER; mnx:WATER), H2O, charge 0, SMILES [H]O[H]

The same reaction in each source database:
- MetaCyc RXN-13019: N-hydroxy-L-dihomomethionine + dioxygen + a reduced [NADPH-hemoprotein reductase] => N,N-dihydroxy-L-dihomomethionine + H2O + an oxidized [NADPH-hemoprotein reductase]
